MAML (Mastermind-like)
Signalling relations curated in SPIKE. Organism: Homo sapiens.

Family with members: MAML1, MAML2, MAML3